# DKFZp686J04131
Organism: Homo sapiens
Identifier: Q68D39

Regulation collected from pathway and interaction resources:
- MAP3K8 (Mitogen-activated protein kinase kinase kinase 8) acts on DKFZp686J04131 [TCRcuration; PMID 10072079, 23109003, 9742107]

Intercellular roles and location: intracellular